D-glucose Drug Metabolism Action Pathway (PW145502)

Organism: Homo sapiens
Category: Drug Action

Compounds and other labels in the diagram:
D-Glucose